CzrA regulon
Oceanobacillus iheyensis HTE831, RegPrecise 3

Biological process: Zinc resistance; Nickel resistance; Copper resistance; Cobalt resistance; Cadmium resistance
Effector: Zinc ion, (Zn2+); Silver ion, (Ag+); Nickel ion, (Ni2+); Copper ion, (Cu2+); Cobalt ion, (Co2+); Cadmium, ion (Cd2+)
Regulator family: ArsR
Regulator locus tag: OB1400
Regulog: CzrA - Bacillales
Regulator type: Transcription factor
Regulation mode: repressor
Size: 2 genes in 1 operons
Method: comparative genomics reconstruction; positions are relative to the first gene's start codon

Regulated operons:
Operon czrA-czcD
  Site: AATATGAGCATATGATCATATT at -39 (score 6.7)
  czrA (OB1400): Transcriptional repressor of multiple metal-sensing, ArsR family
  czcD (OB1399): Cation diffusion facilitator family transporter
